2-polyprenyl-6-methoxyphenol,acceptor:2-(all-trans-polyprenyl)phenol oxidoreductase (4-hydroxylating)
KEGG reaction R13440

Equation:
2-Polyprenyl-6-methoxyphenol + Prephenate + Acceptor <=> 2-Methoxy-6-all-trans-polyprenyl-1,4-benzoquinol + Phenylpyruvate + CO2 + Reduced acceptor

Compounds:
* CO2 (C00011, CO2)
* Acceptor (C00028)
* Reduced acceptor (C00030)
* Phenylpyruvate (C00166, C9H8O3)
* Prephenate (C00254, C10H10O6)
* 2-Polyprenyl-6-methoxyphenol (C17552, C12H16O2(C5H8)n)
* 2-Methoxy-6-all-trans-polyprenyl-1,4-benzoquinol (C19858, C12H16O3(C5H8)n)

Enzymes:
* 2-(all-trans-polyprenyl)phenol 6-hydroxylase (prephenate) (EC 1.97.1.15)

Orthologs:
* 2-(all-trans-polyprenyl)phenol 6-hydroxylase (prephenate) UbiU (ubiU, K24844): E. coli ubiU
* 2-(all-trans-polyprenyl)phenol 6-hydroxylase (prephenate) UbiV (ubiV, K24845): E. coli ubiV
